MNXR186322: reaction in the MetaNetX namespace

Reaction: (+)-valencene + 2 Reduced flavin + 2 O2 = (+)-nootkatone + 2 Flavin + 3 H2O
Not balanced or not checked.
Compounds:
- (+)-valencene (MNXM3730; chebi:61700), C15H24, charge 0, SMILES C=C(C)[C@@H]1CCC2=CCC[C@@H](C)[C@]2(C)C1
- Reduced flavin (MNXM728242; seedM:cpd21035), C12H11N4O2*, charge 0, SMILES [*]N1C2=CC(C)=C(C)C=C2NC2C(=O)NC(=O)N=C21
- O2 (MNXM735438; chebi:15379), O2, charge 0, SMILES O=O
- (+)-nootkatone (MNXM64894; chebi:81377), C15H22O, charge 0, SMILES C=C(C)[C@@H]1CCC2=CC(=O)C[C@@H](C)[C@]2(C)C1
- Flavin (MNXM729101; seedM:cpd11630), C12H9N4O2*, charge 0, SMILES [*]N1C2=CC(C)=C(C)C=C2N=C2C(=O)NC(=O)N=C21
- H2O (WATER; mnx:WATER), H2O, charge 0, SMILES [H]O[H]

The same reaction in each source database:
- ModelSEED rxn45470: 2 O2 + (+)-Valencene + 2 Reduced flavin = 3 H2O + 2 H+ + 2 Flavin + Nootkatone
